Curated chemical-gene interactions, Comparative Toxicogenomics Database
Organism: Rattus norvegicus

The compound binds to protein:
- Thrb (PMID 8137729)

Interactions in context:
- CYP1A1 protein results in increased metabolism of the compound (PMID 20362646)
- the compound inhibits the reaction [Triiodothyronine binds to THRB protein] (PMID 8137729)

Effects on cell and tissue processes:
- Angiotensin-Converting Enzyme Inhibitors inhibits the reaction [the compound results in increased apoptotic process], in Pulmonary Alveoli, Epithelium, Cells, Cultured (PMID 10781436)
- the compound results in increased apoptotic process, in Pulmonary Alveoli, Epithelium, Cells, Cultured (PMID 10781436)
- Saralasin inhibits the reaction [the compound results in increased apoptotic process], in Pulmonary Alveoli, Epithelium, Cells, Cultured (PMID 10781436)
- the compound results in decreased carnitine O-palmitoyltransferase activity, in Myocytes, Cardiac, Cell Line, Mitochondria (PMID 29385569)
- 11,12-epoxy-5,8,14-eicosatrienoic acid inhibits the reaction [the compound results in increased negative regulation of mitochondrial ATP synthesis coupled electron transport], in Myocytes, Cardiac, Cell Line, Mitochondria (PMID 29385569)
- 14,15-epoxy-5,8,11-eicosatrienoic acid inhibits the reaction [the compound results in increased negative regulation of mitochondrial ATP synthesis coupled electron transport], in Myocytes, Cardiac, Cell Line, Mitochondria (PMID 29385569)
- the compound results in increased negative regulation of mitochondrial ATP synthesis coupled electron transport, in Myocytes, Cardiac, Cell Line, Mitochondria (PMID 29385569)
- 11,12-epoxy-5,8,14-eicosatrienoic acid inhibits the reaction [the compound results in increased negative regulation of mitochondrial membrane potential], in Myocytes, Cardiac, Cell Line, Mitochondria (PMID 29385569)
- 14,15-epoxy-5,8,11-eicosatrienoic acid inhibits the reaction [the compound results in increased negative regulation of mitochondrial membrane potential], in Myocytes, Cardiac, Cell Line, Mitochondria (PMID 29385569)
- 5-hydroxydecanoic acid inhibits the reaction [11,12-epoxy-5,8,14-eicosatrienoic acid inhibits the reaction [the compound results in increased negative regulation of mitochondrial membrane potential]], in Myocytes, Cardiac, Cell Line, Mitochondria (PMID 29385569)
- 5-hydroxydecanoic acid inhibits the reaction [14,15-epoxy-5,8,11-eicosatrienoic acid inhibits the reaction [the compound results in increased negative regulation of mitochondrial membrane potential]], in Myocytes, Cardiac, Cell Line, Mitochondria (PMID 29385569)
- the compound results in increased negative regulation of mitochondrial membrane potential, in Myocytes, Cardiac, Cell Line, Mitochondria (PMID 29385569)

Compound: desethylamiodarone (MeSH C036116)
